One subsystem of Published model iRS1597, a genome-scale metabolic model of Arabidopsis thaliana: 9 reactions and 11 genes.
The model file names no subsystems; reactions are grouped by the subsystem or pathway that their identifiers have in BiGG, VMH, KEGG or MetaCyc, so a group may be only a fragment of its pathway.

- NAD+ + Cortisol => NADH + H+ + Cortisone in the cytoplasm. Cortisol:NAD+ 11-oxidoreductase, encoded by HSD2 [AT3G47350].
- NADP+ + Cortisol => NADPH + H+ + Cortisone in the cytoplasm. Cortisol:NADP+ 11-oxidoreductase, encoded by HSD2 [AT3G47350].
- NADPH + Oxygen + H+ + 3beta-Hydroxyandrost-5-en-17-one => H2O + NADP+ + 16alpha-Hydroxydehydroepiandrosterone in the cytoplasm. R03408_c, encoded by PDS3 [AT4G14210].
- NADPH + H+ + Adrenosterone => NADP+ + 11beta-Hydroxyandrost-4-ene-3,17-dione in the cytoplasm. 11beta-Hydroxyandrost-4-ene-3,17-dione:NADP+ 11-oxidoreductase, encoded by HSD2 [AT3G47350].
- S-Adenosyl-L-methionine + 2-Hydroxyestradiol-17beta => S-Adenosyl-L-homocysteine + 2-Methoxyestradiol-17beta in the cytoplasm. R04764_c, encoded by AT1G50000 or PRMT1A [AT2G19670] or DIM1A [AT2G47420] or AT3G13180 or PRMT6 [AT3G20020] or AT3G27180 or PRMT7 [AT4G16570] or PRMT11 [AT4G29510] or AT5G57300.
- NADPH + Oxygen + H+ + 19-Oxoandrost-4-ene-3,17-dione => H2O + NADP+ + Formate + Estrone in the cytoplasm. Aromatase, no gene assigned.
- 19-Oxotestosterone => Formate + Estradiol-17beta in the cytoplasm. Aromatase, no gene assigned.
- NADPH + H+ + 11-Dehydrocorticosterone => NADP+ + Corticosterone in the cytoplasm. Corticosterone:NADP+ 11-oxidoreductase, encoded by HSD2 [AT3G47350].
- NAD+ + Corticosterone => NADH + H+ + 11-Dehydrocorticosterone in the cytoplasm. Corticosterone:NAD+ 11-oxidoreductase, encoded by HSD2 [AT3G47350].

Subsystem: Steroid hormone biosynthesis